Periostin Responds to Mechanical Stress and Tension by Activating the MTOR Signaling Pathway
Periostin Responds to Mechanical Stress and Tension by Activating the MTOR Signaling Pathway. Luciana K. Rosselli-Murai, et al. PLoS One. 2013;8(12):e83580. PMC3862800, F6

During wound healing, activation of the Periostin signaling circuitry is initiated by the extracellular accumulation of Periostin secreted by fibroblasts, and by intracellular periostin originated after mechanical stress. Following, activation of the mTOR pathway occurs. Notably, the mTORC1 is required for Periostin-driven accelerated epithelial migration, while activation of mTORC1 and mTORC2 is required for epithelial proliferation.

Automatic matches of the figure's words to Homo sapiens gene names (unchecked): MTOR, POSTN, MAPKAP1, RICTOR, RPTOR, MLST8
